Automatic matches of the figure's words to Mus musculus gene names (unchecked): Ung, Mpg, ap

Caption: The schematic diagram of base excision repair (BER) pathway for DNA repair throughout the cell cycle. BER is important for removing damaged bases. BER is initiated by DNA glycosylases (e.g., MPG), which recognize and remove specific damaged or inappropriate bases, forming AP sites. These are then cleaved by an AP endonuclease. The resulting single-strand break can then be processed by either short-patch or long-patch BER.
Paper: Aberrant Expression of N-Methylpurine-DNA Glycosylase Influences Patient Survival in Malignant Gliomas. Ce Liu, et al. J Biomed Biotechnol. 2012;2012:760679. PMC3303893, F1
Pathway figure: The schematic diagram of base excision repair (BER) pathway for DNA repair throughout the cell cycle
